BEST1 (Homo sapiens): relations recorded in PhosphoSitePlus

BEST1 has its phosphorylation controlled by PRKCA [PMID 19635817, 29121962]; PRKCD [PMID 19635817, 29121962].